Pathway figure: Melatonin’s Intracellular Signaling
Paper: Melatonin—A Potent Therapeutic for Stroke and Stroke-Related Dementia. Nadia Sadanandan, et al. Antioxidants (Basel). 2020 Aug;9(8):672. PMC7463751, F2
Possible Homo sapiens genes, matched automatically to the figure's text: HMGB1, TNF, NFKB1, NFKB2, REL, RELA, RELB

Caption: Melatonin’s Intracellular Signaling. Melatonin initiates a cellular pathway that inhibits Methamphetamine and hydrogen peroxide in the cell, resulting in the attenuation of inflammation and oxidative stress.
